Glyoxylate cycle in Rhizobium johnstonii (strain DSM 114642 / LMG 32736 / 3841) (Rhizobium leguminosarum bv. viciae)

Class: Carbohydrate metabolism

Sub-pathway: (S)-malate from isocitrate
Step 2 of 2: Malate synthase G, gene glcB (RL0054), UniProt Q1MNB0, EC 2.3.3.9
  glyoxylate + acetyl-CoA + H2O = (S)-malate + CoA + H(+) [RHEA:18181]
  Cofactors: Mg(2+)
  Location: Cytoplasm
  Evidence for the pathway: by sequence model
